MNXR178327: RXN-9265.c

Reaction: herniarin (MNXM18350) = isoscopoletin (MNXM58306)
Not balanced or not checked.

The same reaction in each source database:
- ModelSEED rxn28466 (RXN-9265.c): Herniarin = Isoscopoletin
